DTTP biosynthesis in Helicobacter pylori (strain ATCC 700392 / 26695) (Campylobacter pylori)

Class: Pyrimidine metabolism

Member: Flavin-dependent thymidylate synthase, gene thyX (HP_1533), UniProt O26061, EC 2.1.1.148
  dUMP + (6R)-5,10-methylene-5,6,7,8-tetrahydrofolate + NADPH + H(+) = dTMP + (6S)-5,6,7,8-tetrahydrofolate + NADP(+) [RHEA:29043] PMID:12029065
  Cofactors: FAD
  Function: Catalyzes the reductive methylation of 2'-deoxyuridine-5'-monophosphate (dUMP) to 2'-deoxythymidine-5'-monophosphate (dTMP) while utilizing 5,10-methylenetetrahydrofolate (mTHF) as the methyl donor, and NAD(P)H and FADH(2) as the reductant.
  Evidence for the pathway: by sequence model
